Source: MetaCyc pathway diagram

Processes:
1. H+ + H2O + malonyl-CoA + 4-coumaroyl-CoA => 4-hydroxybenzalacetone + 2 CO2 + 2 coenzyme A
   catalysed by: 4-hydroxybenzalacetone synthase; benzalacetone synthase; polyketide type III synthase; benzalacetone synthase (needs or is activated by 2-mercaptoethanol) (inhibited by glutathione)
2. H+ + 4-hydroxybenzalacetone + NADPH => NADP+ + 4-hydroxyphenylbutan-2-one
   catalysed by: benzalacetone reductase

The pathway described above is: raspberry ketone biosynthesis

Identifier: PWY-5393
